Apocytochromes-c (cpd22383) in ModelSEED biochemistry

formula C16H23N7O6R4S2, charge 2; SMILES *[NH2+][C@@H](CS)C(=O)N[C@@H](*)C(=O)NC(*)C(=O)N[C@@H](CS)C(=O)N[C@@H](Cc1c[nH]c[nH+]1)C(=O)O*

Synonyms: an apo-[c-type cytochrome] with reduced L-cysteine residues

MetaCyc Apocytochromes-c

Formed in:
- Cytochromes-c <=> Heme + Apocytochromes-c (rxn19899, EC 4.4.1.17)
- Cytochromes-c <=> Apocytochromes-c + HEME_C (rxn44235, EC 4.4.1.17)
- an apo-[c-type cytochrome]--CcmH disulfide <=> Apocytochromes-c + a CcmH protein with an internal disulfide bridge (rxn57693)
- Apocytochromes-c [inside] <=> Apocytochromes-c [outside] (rxn59269)
Consumed in:
- Apocytochromes-c + a CcmG protein with an internal disulfide bridge <=> an apo-[c-type cytochrome] with a dislufide bridge + a CcmG protein with reduced cysteine residues (rxn57410)
- Apocytochromes-c + a ResA protein with an internal disulfide bridge <=> an apo-[c-type cytochrome] with a dislufide bridge + a ResA protein with reduced cysteine residues (rxn57471)
- Apocytochromes-c + an [oxidized DsbA protein] <=> an apo-[c-type cytochrome] with a dislufide bridge + a [reduced DsbA protein] (rxn57918)